Relations of Homo sapiens GFRA2 in Comparative Toxicogenomics Database, through Pathway Commons
Pathway Commons computed the links between genes from records about chemicals. Many just mean that two genes share a chemical or a treatment in the cited papers.

GFRA2 has its expression controlled by EGF [PMID 24758408]; NOG [PMID 27188386].
GFRA2 has its state changed by OGA.
GFRA2 is affected by 17beta-estradiol [PMID 24758408]; 2,3,7,8-tetrachlorodibenzodioxine [PMID 29704546]; 2-methylcholine [PMID 21179406]; Aflatoxin B2 alpha [PMID 30157460]; CGP 52608 [PMID 28238834]; CH-223191 [PMID 29704546]; N(alpha)-methyl-L-tryptophan [PMID 31054353]; Resveratrol [PMID 15280659]; S-(1,2-dichlorovinyl)-L-cysteine [PMID 35811015]; Zinc deficiency [PMID 18356318]; aflatoxin B1 [PMID 30157460]; all-trans-retinoic acid [PMID 23724009]; atrazine [PMID 22378314]; bathocuproine disulfonic acid [PMID 15477007]; benzo[a]pyrene [PMID 27901495, 30157460]; benzo[e]pyrene [PMID 30157460]; bisphenol A [PMID 31601247]; carbamazepine [PMID 25979313]; cobalt dichloride [PMID 17553155]; dorsomorphin [PMID 27188386]; enzyme inhibitor [PMID 23301498]; ethylparaben [PMID 37690743]; fulvestrant [PMID 31601247]; hydralazine [PMID 17183730]; ionomycin [PMID 15477007].
GFRA2 is affected by iron dichloride [PMID 35984750]; lipopolysaccharide [PMID 35811015]; methapyrilene [PMID 30157460]; nickel sulfate [PMID 16780908]; perfluorooctanoic acid [PMID 27153767]; phenylmercury acetate [PMID 26272509, 27188386]; phorbol 13-acetate 12-myristate [PMID 15477007]; pyrrolidine dithiocarbamate [PMID 15477007]; rotenone [PMID 29955902]; tamoxifen [PMID 24758408]; triclosan [PMID 30510588]; valproic acid [PMID 17183730, 23179753, 23527032, 25064622, 25979313, 26272509 and 2 more].
GFRA2 is in a complex with RORA.